A biochemical reaction

Equation:
cis-1,2-Dihydrobenzene-1,2-diol + NAD+ <=> Catechol + NADH + H+

Compounds:
NAD+ (C00003, C21H28N7O14P2)
NADH (C00004, C21H29N7O14P2)
H+ (C00080, H)
Catechol (C00090, C6H6O2)
cis-1,2-Dihydrobenzene-1,2-diol (C04091, C6H8O2)

Substrate-product pairs:
NAD+ / NADH (RC00001)
Catechol / cis-1,2-Dihydrobenzene-1,2-diol (RC00386)

Pathways:
Chlorocyclohexane and chlorobenzene degradation (map00361)
Benzoate degradation (map00362)
Metabolic pathways (map01100)
Microbial metabolism in diverse environments (map01120)
Degradation of aromatic compounds (map01220)

Modules:
Benzene/toluene degradation, benzene => catechol / toluene => 3-methylcatechol (M00547)

The reaction described above: cis-1,2-dihydrobenzene-1,2-diol:NAD+ oxidoreductase
KEGG reaction R00812

Enzymes:
cis-1,2-dihydrobenzene-1,2-diol dehydrogenase (EC 1.3.1.19)

Orthologs:
cis-1,2-dihydrobenzene-1,2-diol/chlorobenzene dihydrodiol dehydrogenase (todD, tcbB, K16269)

Cross-references:
RHEA: 15460
